Enzyme: S-methyl-5'-thioinosine phosphorylase
EC 2.4.2.44
Class: Transferases > Glycosyltransferases > Pentosyltransferases
Systematic name: S-methyl-5'-thioinosine:phosphate S-methyl-5-thio-alpha-D-ribosyl-transferase
Also called: MTIP; MTI phosphorylase; methylthioinosine phosphorylase

Reaction
* S-methyl-5'-thioinosine + phosphate = hypoxanthine + S-methyl-5-thio-alpha-D-ribose 1-phosphate

Reactions in KEGG
* 5'-S-Methyl-5'-thioinosine + Orthophosphate <=> Hypoxanthine + S-Methyl-5-thio-D-ribose 1-phosphate (R09668)

Substrates
* S-methyl-5'-thioinosine; phosphate

Products
* hypoxanthine; S-methyl-5-thio-alpha-D-ribose 1-phosphate

Pathways
* Cysteine and methionine metabolism (map00270)
* Metabolic pathways (map01100)

Comment
* No activity with S-methyl-5'-thioadenosine. The catabolism of of 5'-methylthioadenosine in Pseudomonas aeruginosa involves deamination to S-methyl-5'-thioinosine (EC 3.5.4.31, S-methyl-5'-thioadenosine deaminase) and phosphorolysis to hypoxanthine [1].

Orthologs
* 5'-methylthioinosine phosphorylase (mtiP, K19696)

History
* EC 2.4.2.44 created 2011

References
* Guan R et al. Methylthioinosine phosphorylase from Pseudomonas aeruginosa. Structure and annotation of a novel enzyme in quorum sensing. Biochemistry 50:1247-54 (2011) PMID:21197954
